# uncharacterized protein
KEGG ortholog K07163

Functional classification:
KEGG Orthology (KO) > Not Included in Pathway or Brite > Poorly characterized > Function unknown

Cross-references:
COG: COG3364
